Dithiothreitol
organism not stated, Comparative Toxicogenomics Database, MeSH D004229

Dithiothreitol affects the stability of protein:
- GABBR1 (PMID 14760512)

Dithiothreitol results in increased expression of mRNA:
- SOD2 (PMID 7491977)

Dithiothreitol results in increased expression of protein:
- SOD2 (PMID 7491977)

Interactions in context:
- Dithiothreitol inhibits the reaction [[NOS2 protein results in increased abundance of Nitric Oxide] inhibits the reaction [[TNF protein co-treated with Dactinomycin] results in increased activity of CASP3 protein]] (PMID 9706149)
- [1H-(1,2,4)oxadiazolo(4,3-a)quinoxalin-1-one co-treated with Dithiothreitol] inhibits the reaction [[S-Nitroso-N-Acetylpenicillamine results in increased abundance of Nitric Oxide] inhibits the reaction [TNF protein results in increased activity of CASP8 protein]] (PMID 10792026)
- 9-deaza-9-(3-thienylmethyl)guanine inhibits the reaction [[PNP protein co-treated with Dithiothreitol co-treated with Inosine] results in increased reduction of Arsenates] (PMID 12730608)
- forodesine inhibits the reaction [[PNP protein co-treated with Dithiothreitol co-treated with Inosine] results in increased reduction of Arsenates] (PMID 12730608)
- [PNP protein co-treated with Dithiothreitol co-treated with Inosine] results in increased chemical synthesis of Arsenites (PMID 12730608)
- [PNP protein co-treated with Dithiothreitol co-treated with Inosine] results in increased reduction of Arsenates (PMID 12730608)
- Dithiothreitol inhibits the reaction [copper(II)(1,10-phenanthroline)3 results in decreased activity of SLC1A2 protein mutant form] (PMID 11724778)
- Dithiothreitol inhibits the reaction [Guanidine promotes the reaction [SOD1 protein mutant form binds to SOD1 protein mutant form]] (PMID 27556028)
- Dithiothreitol inhibits the reaction [iberin inhibits the reaction [Pam(3)CSK(4) peptide results in increased activity of TLR2 protein]] (PMID 25294874)
- Dithiothreitol inhibits the reaction [iberin inhibits the reaction [Lipopolysaccharides results in increased activity of TLR4 protein]] (PMID 25294874)
- Dithiothreitol affects the reaction [cannabidiol hydroxyquinone results in decreased activity of TOP2A protein] (PMID 25409338)
- Dithiothreitol inhibits the reaction [N-biotinylaminoethyl methanethiosulfonate results in increased activity of TRPA1 protein] (PMID 17237762)

Effects on cell and tissue processes:
- Dithiothreitol inhibits the reaction [Guanidine promotes the reaction [[SOD1 protein mutant form binds to SOD1 protein mutant form] which results in increased protein homooligomerization]] (PMID 27556028)
